Compound: 11beta,17beta-Dihydroxyandrost-4-en-3-one 17-propionate
KEGG compound C15314
Also called: 11beta-Hydroxytestosterone 17-propionate

[Properties]
- Formula: C22H32O4
- Exact mass: 360.2301
- Mol weight: 360.4871

[Cross-references]
- PubChem: 17396311
- ChEBI: 79816
- NIKKAJI: J2.793.826D
